Organism: Mycobacterium leprae (strain TN)

Sub-pathway: dimethylallyl diphosphate from (2E)-4-hydroxy-3-methylbutenyl diphosphate
Step 1 of 1: 4-hydroxy-3-methylbut-2-enyl diphosphate reductase, gene ispH (ML1938), UniProt Q9X781, EC 1.17.7.4
  isopentenyl diphosphate + 2 oxidized [2Fe-2S]-[ferredoxin] + H2O = (2E)-4-hydroxy-3-methylbut-2-enyl diphosphate + 2 reduced [2Fe-2S]-[ferredoxin] + 2 H(+) [RHEA:24488]
  dimethylallyl diphosphate + 2 oxidized [2Fe-2S]-[ferredoxin] + H2O = (2E)-4-hydroxy-3-methylbut-2-enyl diphosphate + 2 reduced [2Fe-2S]-[ferredoxin] + 2 H(+) [RHEA:24825]
  Cofactors: [4Fe-4S] cluster
  Evidence for the pathway: by sequence model

Pathway: dimethylallyl diphosphate biosynthesis (isoprenoid biosynthesis) in Mycobacterium leprae (strain TN).
